MNXR202445: reaction in the MetaNetX namespace

Reaction: sulfate (MNXM58) [side 1] + (2R,3S)-3-isopropylmalate (MNXM741109) [side 2] = sulfate (MNXM58) [side 2] + (2R,3S)-3-isopropylmalate (MNXM741109) [side 1]
Mass and charge balanced. Transport between compartments.
Compounds:
- sulfate (MNXM58; chebi:16189), O4S, charge -2, SMILES O=S(=O)([O-])[O-]
- (2R,3S)-3-isopropylmalate (MNXM741109; chebi:35121), C7H10O5, charge -2, SMILES CC(C)[C@H](C(=O)[O-])[C@@H](O)C(=O)[O-]

The same reaction in each source database:
- Rhea 76347: (2R,3S)-3-isopropylmalate(in) + sulfate(out) = (2R,3S)-3-isopropylmalate(out) + sulfate(in)
